S1PR1 (sphingosine-1-phosphate receptor 1)
Signalling relations curated in SPIKE. Organism: Homo sapiens.

- Member of: Rhodopsin-alpha (family)
- Upstream: AKT1 activates (+) S1PR1 by phosphorylation [Lee 2001, PMID 11583630]
- Upstream: S1P activates (+) S1PR1 by physical interaction [Sun 2010, PMID 20624651]
- Upstream: MIR17 inhibits (-) S1PR1. phenotypic analysis of target gene [Doebele 2010, PMID 20299512]
- Interacts with: PDGFRB (IP) [PMID 16189514]; GNAI1 (IP) [PMID 16189514]; HTR1D (IP) [PMID 16189514]; CAV1 (IP) [PMID 16189514]